Relations of Homo sapiens dTDP-4-dehydro-6-deoxy-alpha-D-glucose(2-) in Recon X, through Pathway Commons
These relations were computed from reaction records, so a cited paper may support only one of the underlying steps.

dTDP-4-dehydro-6-deoxy-alpha-D-glucose(2-) is produced from dTDP-alpha-D-glucose(2-) [PMID 12477932].
dTDP-4-dehydro-6-deoxy-alpha-D-glucose(2-) is used to produce dTDP-L-rhamnose [PMID 9893952].